Candidate Homo sapiens genes, from OCR of the figure and alias matching: SLC31A1

Caption: Model illustrating the regulation of anthocyanin biosynthesis by sugar and ethylene signaling. With exogenous sucrose supplied, increased sucrose levels may enhance invertase activity (). Invertase can degrade sucrose into fructose and glucose, and generated glucose signaling/levels control YDA stability, which is due to glucose promoting YDA stability (). And TT8, in turn, may control invertase activity by YDA-EIN3-TT8 signal transduction pathway (). Thus, it appears to form a glucose signal loop for controlling sucrose-specifically depends on anthocyanin biosynthesis. This explains why anthocyanin biosynthesis specifically depends on sucrose. In a similar fashion, glucose signaling induces ethylene production, which also triggers the suppression of anthocyanin accumulation by the C2H4-Receptor-CTR1-EIN2-EIN3/EIL1 signal pathway. Solid lines indicate direct regulation, whereas dotted lines indicate either indirect regulation or regulation in an unknown manner.
Paper: Sucrose Signaling Regulates Anthocyanin Biosynthesis Through a MAPK Cascade in Arabidopsis thaliana. Lai-Sheng Meng, et al. Genetics. 2018 Oct;210(2):607-619. PMC6216600, F7
Pathway figure: Model illustrating the regulation of anthocyanin biosynthesis by sugar and ethylene signaling
